IVL: pathway-derived functional interactions
Reactome functional interaction network. Organism: Homo sapiens.

IVL is acted on by [catalysis, same complex, shared input] TGM1.
IVL is acted on by [catalysis] CASP14, TGM5.
IVL is acted on by [expression control] CEBPA, JUN, JUNB, JUND, POU2F1, POU2F2.
IVL is functionally linked, without direction, to [same complex, shared input] CDSN, CSTA, EVPL, LCE1A, LCE3D, LORICRIN, PI3, PPL, RPTN, SPRR1A, SPRR1B, SPRR2A, SPRR2B, SPRR2D, SPRR2E, SPRR2F, SPRR2G, SPRR3, TCHH.